Reaction: Diacylglycerol(plasmodium,C20:4,C20:4) [side 1] = Diacylglycerol(plasmodium,C20:4,C20:4) [side 2]
Mass and charge balanced. Transport between compartments.
Compounds:
- Diacylglycerol(plasmodium,C20:4,C20:4) (MNXM1092787; biggM:dag_pf_20_4_20_4)

The same reaction in each source database:
- BiGG: Diacylglycerol(plasmodium,C20:4,C20:4) [Golgi] = Diacylglycerol(plasmodium,C20:4,C20:4) [cytosol]

Names: Dagpf204204tg

Source identifiers: BiGG dag_pf_20_4_20_4tg
MetaNetX MNXR163325
